Reactions and enzymes of one metabolic pathway
1. malonyl-CoA + oleoyl-CoA + H+ = (11Z)-3-oxoicosa-11-enoyl-CoA + CO2 + coenzyme A
   enzyme: very-long-chain 3-oxoacyl-CoA synthase (EC 2.3.1.199) [Homo sapiens ELOVL1, ELOVL2, ELOVL3, ELOVL4, ELOVL5, ELOVL6, ELOVL7; Mus musculus Elovl1, Elovl2, Elovl3, Elovl4, Elovl5, Elovl6, Elovl7; Saccharomyces cerevisiae S288C ELO1, ELO2, ELO3; Arabidopsis thaliana FDH, KCS11, KCS12, HIC, KCS14, KCS15, KCS16, KCS17, FAE1, KCS19, KCS1, KCS20]
   note: natural substrates
   ids: MetaCyc RXN-13322
2. malonyl-CoA + ricinoleoyl-CoA + H+ = 3-oxo-lesqueroloyl-CoA + coenzyme A + CO2
   enzyme: very-long-chain 3-oxoacyl-CoA synthase (EC 2.3.1.199) [Homo sapiens ELOVL1, ELOVL2, ELOVL3, ELOVL4, ELOVL5, ELOVL6, ELOVL7; Mus musculus Elovl1, Elovl2, Elovl3, Elovl4, Elovl5, Elovl6, Elovl7; Saccharomyces cerevisiae S288C ELO1, ELO2, ELO3; Arabidopsis thaliana FDH, KCS11, KCS12, HIC, KCS14, KCS15, KCS16, KCS17, FAE1, KCS19, KCS1, KCS20]
   note: natural substrates
   ids: MetaCyc RXN-14492
3. malonyl-CoA + densipoloyl-CoA + H+ = 3-oxoauricoloyl-CoA + coenzyme A + CO2
   enzyme: very-long-chain 3-oxoacyl-CoA synthase (EC 2.3.1.199) [Homo sapiens ELOVL1, ELOVL2, ELOVL3, ELOVL4, ELOVL5, ELOVL6, ELOVL7; Mus musculus Elovl1, Elovl2, Elovl3, Elovl4, Elovl5, Elovl6, Elovl7; Saccharomyces cerevisiae S288C ELO1, ELO2, ELO3; Arabidopsis thaliana FDH, KCS11, KCS12, HIC, KCS14, KCS15, KCS16, KCS17, FAE1, KCS19, KCS1, KCS20]
   note: natural substrates
   ids: MetaCyc RXN-16153
4. oleoyl-CoA + glycerolipid = [glycerolipid]-oleate + coenzyme A
   enzyme: 1-acylglycerophosphocholine O-acyltransferase (EC 2.3.1.23) [Homo sapiens LPCAT4, MBOAT1, MBOAT2, LPCAT3, LPCAT1, LPCAT2, PRDX6; Mus musculus Lpcat4, Mboat1, Mboat2, Lpcat3, Lpcat1, Lpcat2, Prdx6; Saccharomyces cerevisiae S288C ALE1, SLC1; Arabidopsis thaliana LPEAT1, LPEAT2, LPCAT1, LPCAT2]
   note: natural substrates
   ids: MetaCyc RXN-9670
5. 3R-hydroxy-(11Z)-eicos-11-enoyl-CoA + NADP+ = (11Z)-3-oxoicosa-11-enoyl-CoA + NADPH + H+
   enzyme: very-long-chain 3-oxoacyl-CoA reductase (EC 1.1.1.330) [Homo sapiens HSD17B12; Mus musculus Hsd17b12; Saccharomyces cerevisiae S288C IFA38; Arabidopsis thaliana KCR1]
   note: natural substrates
   ids: MetaCyc RXN-14484
6. 3R-hydroxy-(11Z)-eicos-11-enoyl-CoA = (2E,11Z)-icosa-2,11-dienoyl-CoA + H2O
   enzyme: very-long-chain (3R)-3-hydroxyacyl-CoA dehydratase (EC 4.2.1.134) [Homo sapiens HACD1, HACD2, HACD3, HACD4; Mus musculus Hacd1, Hacd2, Hacd3, Hacd4; Saccharomyces cerevisiae S288C PHS1; Arabidopsis thaliana PAS2]
   note: natural substrates
   ids: MetaCyc RXN-14485
7. [glycerolipid]-(11Z)-eicosenoate + ferrocytochrome b5 + dioxygen + H+ = [glycerolipid]-lesquerolate + ferricytochrome b5 + H2O
   enzyme: phosphatidylcholine 12-monooxygenase (EC 1.14.18.4)
   note: natural substrates, protein
   ids: MetaCyc RXN-14488
8. [glycerolipid]-lesquerolate + dioxygen + ferrocytochrome b5 + H+ = [glycerolipid]-auricolate + H2O + ferricytochrome b5
   enzyme: acyl-lipid omega-3 desaturase (cytochrome b5) (EC 1.14.19.25) [Arabidopsis thaliana FAD3]
   note: natural substrates, protein
   ids: MetaCyc RXN-14491
9. [glycerolipid]-oleate + dioxygen + ferrocytochrome b5 + H+ = [glycerolipid]-ricinoleate + H2O + ferricytochrome b5
   enzyme: phosphatidylcholine 12-monooxygenase (EC 1.14.18.4)
   note: natural substrates, protein
   ids: MetaCyc RXN-16148
10. [glycerolipid]-ricinoleate + dioxygen + ferrocytochrome b5 + H+ = [glycerolipid]-densipolate + H2O + ferricytochrome b5
   enzyme: acyl-lipid omega-3 desaturase (cytochrome b5) (EC 1.14.19.25) [Arabidopsis thaliana FAD3]
   note: natural substrates, protein
   ids: MetaCyc RXN-16149
11. ricinoleoyl-CoA + glycerolipid = [glycerolipid]-ricinoleate + coenzyme A
   enzyme: 1-acylglycerophosphocholine O-acyltransferase (EC 2.3.1.23) [Homo sapiens LPCAT4, MBOAT1, MBOAT2, LPCAT3, LPCAT1, LPCAT2, PRDX6; Mus musculus Lpcat4, Mboat1, Mboat2, Lpcat3, Lpcat1, Lpcat2, Prdx6; Saccharomyces cerevisiae S288C ALE1, SLC1; Arabidopsis thaliana LPEAT1, LPEAT2, LPCAT1, LPCAT2]
   note: natural substrates
   ids: MetaCyc RXN-16151
12. 3R-hydroxy-lesqueroloyl-CoA + NADP+ = 3-oxo-lesqueroloyl-CoA + NADPH + H+
   enzyme: very-long-chain 3-oxoacyl-CoA reductase (EC 1.1.1.330) [Homo sapiens HSD17B12; Mus musculus Hsd17b12; Saccharomyces cerevisiae S288C IFA38; Arabidopsis thaliana KCR1]
   note: natural substrates
   ids: MetaCyc RXN-14493
13. 3R-hydroxy-lesqueroloyl-CoA = trans-lesqueroloyl-CoA + H2O
   enzyme: very-long-chain (3R)-3-hydroxyacyl-CoA dehydratase (EC 4.2.1.134) [Homo sapiens HACD1, HACD2, HACD3, HACD4; Mus musculus Hacd1, Hacd2, Hacd3, Hacd4; Saccharomyces cerevisiae S288C PHS1; Arabidopsis thaliana PAS2]
   note: natural substrates
   ids: MetaCyc RXN-14494
14. densipoloyl-CoA + glycerolipid = [glycerolipid]-densipolate + coenzyme A
   enzyme: 1-acylglycerophosphocholine O-acyltransferase (EC 2.3.1.23) [Homo sapiens LPCAT4, MBOAT1, MBOAT2, LPCAT3, LPCAT1, LPCAT2, PRDX6; Mus musculus Lpcat4, Mboat1, Mboat2, Lpcat3, Lpcat1, Lpcat2, Prdx6; Saccharomyces cerevisiae S288C ALE1, SLC1; Arabidopsis thaliana LPEAT1, LPEAT2, LPCAT1, LPCAT2]
   note: natural substrates
   ids: MetaCyc RXN-16150
15. lesqueroloyl-CoA + glycerolipid = [glycerolipid]-lesquerolate + coenzyme A
   enzyme: 1-acylglycerophosphocholine O-acyltransferase (EC 2.3.1.23) [Homo sapiens LPCAT4, MBOAT1, MBOAT2, LPCAT3, LPCAT1, LPCAT2, PRDX6; Mus musculus Lpcat4, Mboat1, Mboat2, Lpcat3, Lpcat1, Lpcat2, Prdx6; Saccharomyces cerevisiae S288C ALE1, SLC1; Arabidopsis thaliana LPEAT1, LPEAT2, LPCAT1, LPCAT2]
   note: natural substrates
   ids: MetaCyc RXN-16152
16. auricoloyl-CoA + glycerolipid = [glycerolipid]-auricolate + coenzyme A
   enzyme: 1-acylglycerophosphocholine O-acyltransferase (EC 2.3.1.23) [Homo sapiens LPCAT4, MBOAT1, MBOAT2, LPCAT3, LPCAT1, LPCAT2, PRDX6; Mus musculus Lpcat4, Mboat1, Mboat2, Lpcat3, Lpcat1, Lpcat2, Prdx6; Saccharomyces cerevisiae S288C ALE1, SLC1; Arabidopsis thaliana LPEAT1, LPEAT2, LPCAT1, LPCAT2]
   note: natural substrates
   ids: MetaCyc RXN-16157
17. (11Z)-icosenoyl-CoA + glycerolipid = [glycerolipid]-(11Z)-eicosenoate + coenzyme A
   enzyme: 1-acylglycerophosphocholine O-acyltransferase (EC 2.3.1.23) [Homo sapiens LPCAT4, MBOAT1, MBOAT2, LPCAT3, LPCAT1, LPCAT2, PRDX6; Mus musculus Lpcat4, Mboat1, Mboat2, Lpcat3, Lpcat1, Lpcat2, Prdx6; Saccharomyces cerevisiae S288C ALE1, SLC1; Arabidopsis thaliana LPEAT1, LPEAT2, LPCAT1, LPCAT2]
   note: natural substrates
   ids: MetaCyc RXN-16158
18. (3R)-hydroxy-auricoloyl-CoA + NADP+ = 3-oxoauricoloyl-CoA + NADPH + H+
   enzyme: very-long-chain 3-oxoacyl-CoA reductase (EC 1.1.1.330) [Homo sapiens HSD17B12; Mus musculus Hsd17b12; Saccharomyces cerevisiae S288C IFA38; Arabidopsis thaliana KCR1]
   note: natural substrates
   ids: MetaCyc RXN-16154
19. (3R)-hydroxy-auricoloyl-CoA = (2E,11Z,17Z)-14R-hydroxy-icosa-11,17-trienoyl-CoA + H2O
   enzyme: very-long-chain (3R)-3-hydroxyacyl-CoA dehydratase (EC 4.2.1.134) [Homo sapiens HACD1, HACD2, HACD3, HACD4; Mus musculus Hacd1, Hacd2, Hacd3, Hacd4; Saccharomyces cerevisiae S288C PHS1; Arabidopsis thaliana PAS2]
   note: natural substrates
   ids: MetaCyc RXN-16155
20. auricoloyl-CoA + NADP+ = (2E,11Z,17Z)-14R-hydroxy-icosa-11,17-trienoyl-CoA + NADPH + H+
   enzyme: very-long-chain enoyl-CoA reductase (EC 1.3.1.93) [Homo sapiens TECR; Mus musculus Tecr; Saccharomyces cerevisiae S288C TSC13; Arabidopsis thaliana ECR]
   note: natural substrates
   ids: MetaCyc RXN-16156
21. (2E,11Z)-icosa-2,11-dienoyl-CoA + NADPH + H+ = (11Z)-icosenoyl-CoA + NADP+
   enzyme: very-long-chain enoyl-CoA reductase (EC 1.3.1.93) [Homo sapiens TECR; Mus musculus Tecr; Saccharomyces cerevisiae S288C TSC13; Arabidopsis thaliana ECR]
   note: natural substrates
   ids: MetaCyc RXN-14486
22. trans-lesqueroloyl-CoA + NADPH + H+ = lesqueroloyl-CoA + NADP+
   enzyme: very-long-chain enoyl-CoA reductase (EC 1.3.1.93) [Homo sapiens TECR; Mus musculus Tecr; Saccharomyces cerevisiae S288C TSC13; Arabidopsis thaliana ECR]
   note: natural substrates
   ids: MetaCyc RXN-14495
Gene names in square brackets are Swiss-Prot proteins with that EC number.

Pathway: hydroxylated fatty acid biosynthesis (plants) (MetaCyc pathway; reactions matched in BKMS-react)